viridicatumtoxin biosynthesis (MetaCyc pathway; reactions matched in BKMS-react)

1. dimethylallyl diphosphate + isopentenyl diphosphate = diphosphate + geranyl diphosphate
   enzyme: dimethylallyltranstransferase (EC 2.5.1.1) [Homo sapiens FDPS, GGPS1; Mus musculus Fdps, Ggps1; Saccharomyces cerevisiae S288C ERG20, BTS1; Arabidopsis thaliana FPS1, FPS2, GGPPS1, GGPPS2, GGPP3, GGPP4, GGPP6, At2g18620, At3g14510, GGPPS9, At3g20160, At3g29430]; (2E,6E)-farnesyl diphosphate synthase (EC 2.5.1.10) [Homo sapiens FDPS, GGPS1; Mus musculus Fdps, Ggps1; Saccharomyces cerevisiae S288C ERG20, BTS1; Escherichia coli K-12 ispA; Arabidopsis thaliana FPS1, FPS2, GGPPS1, GGPPS2, GGPP3, GGPP4, GGPP6, At2g18620, At3g14510, GGPPS9, At3g20160, At3g29430; Bacillus subtilis subsp. subtilis str. 168 ispA]; geranylgeranyl diphosphate synthase (EC 2.5.1.29) [Homo sapiens GGPS1; Mus musculus Ggps1; Saccharomyces cerevisiae S288C BTS1; Arabidopsis thaliana GGPPS1, GGPPS2, GGPP3, GGPP4, GGPP6, At2g18620, At3g14510, GGPPS9, At3g20160, At3g29430, At3g32040, SPS1]; chrysanthemyl diphosphate synthase (EC 2.5.1.67); lavandulyl diphosphate synthase (EC 2.5.1.69)
   note: natural substrates
   ids: KEGG R01658; MetaCyc GPPSYN-RXN; SABIO-RK 1793; BRENDA BR47563
2. previridicatumtoxin + reduced [NADPH-hemoprotein reductase] + dioxygen = viridicatumtoxin + oxidized [NADPH-hemoprotein reductase] + H2O
   enzyme:  (EC 1.14.19)
   note: natural substrates, generic, protein
   ids: MetaCyc RXN-16575
3. 12a-deshydroxy-desmethylanthrotainin + NADPH + H+ + dioxygen = desmethylanthrotainin + NADP+ + H2O
   enzyme:  (EC 1.14.13)
   note: natural substrates
   ids: MetaCyc RXN-16579
4. desmethylanthrotainin + NADPH + H+ + dioxygen = 5-hydroxy-desmethylanthrotainin + NADP+ + H2O
   enzyme:  (EC 1.14.13)
   note: natural substrates
   ids: MetaCyc RXN-16580
5. malonamate + ATP + coenzyme A = malonamoyl-CoA + AMP + diphosphate
   enzyme:  (EC 6.2.1)
   note: natural substrates
   ids: MetaCyc RXN-16576
6. malonamoyl-CoA + malonyl-CoA + soluble [acyl-carrier protein] + H+ = 4-(3-acetyl-2,5,7,10-tetrahydroxy-4-oxo-3-hydroanthracen-2-yl)-3-oxobutanamyl-[acp] + coenzyme A + CO2 + H2O
   enzyme:  (EC 2.3.1)
   note: natural substrates, generic, protein
   ids: MetaCyc RXN-16577
7. S-adenosyl-L-methionine + 5-hydroxy-desmethylanthrotainin = 5-hydroxyanthrotainin + S-adenosyl-L-homocysteine + H+
   enzyme:  (EC 2.1.1)
   note: natural substrates
   ids: MetaCyc RXN-16581
8. 5-hydroxyanthrotainin + geranyl diphosphate = previridicatumtoxin + diphosphate
   enzyme:  (EC 2.5.1)
   note: natural substrates
   ids: MetaCyc RXN-16582
9. 4-(3-acetyl-2,5,7,10-tetrahydroxy-4-oxo-3-hydroanthracen-2-yl)-3-oxobutanamyl-[acp] = 12a-deshydroxy-desmethylanthrotainin + soluble [acyl-carrier protein] + H+
   enzyme: no enzyme assigned
   note: natural substrates, generic, protein
   ids: MetaCyc RXN-16578
Gene names in square brackets are Swiss-Prot proteins with that EC number.